PLIN2 (Homo sapiens): relations recorded in Comparative Toxicogenomics Database
Gene-to-gene relations here were derived automatically, often by joining two papers through a shared chemical. They need not mean that one gene acts on the other.

PLIN2 has its expression controlled by HIF1A [PMID 14645546, 34648812]; INS [PMID 28628672]; MIR26A1 [PMID 30402207]; PPARA [PMID 16197558, 19710929]; PPARD [PMID 16197558, 23737761]; PPARG [PMID 16197558, 32649966]; TNF [PMID 30547786].
PLIN2 is affected by (-)-epigallocatechin 3-gallate [PMID 22079256]; 1,4-phenylenediamine [PMID 16314067]; 1-chloro-2,4-dinitrobenzene [PMID 16314067]; 17beta-estradiol [PMID 14699072, 16192472, 19484750, 31614463]; 2,2',4,4'-Tetrabromodiphenyl ether [PMID 23146750, 25614096, 35575305]; 2,2',5,5'-tetrachlorobiphenyl [PMID 36804509]; 2-palmitoylglycerol [PMID 37199045]; 3-isobutyl-1-methyl-7H-xanthine [PMID 28628672]; 4,4'-sulfonyldiphenol [PMID 28628672]; 5-aza-2'-deoxycytidine [PMID 16367923, 23300844]; Arsenic [PMID 32525701]; Arsenic Trioxide [PMID 20458559]; Bisphenol B [PMID 34186270]; Clofop [PMID 16197558]; Copper [PMID 20971185]; DDE [PMID 38092172]; GW 4064 [PMID 30611723]; GW 501516 [PMID 16197558, 23737761]; GW 7647 [PMID 30611723, 31676336]; Lactic Acid [PMID 30851411]; Licochalcone B [PMID 33647349]; Muraglitazar [PMID 24534255]; N(alpha)-methyl-L-tryptophan [PMID 31054353]; Rosiglitazone [PMID 15381068, 23737761, 24534255, 24848799, 25572481, 25596134]; Tesaglitazar [PMID 24534255].
PLIN2 is affected by acrylamide [PMID 32763439]; aflatoxin B1 [PMID 21641981, 27153756]; all-trans-retinoic acid [PMID 16054129, 33167477]; aristolochic acid A [PMID 33212167]; atrazine [PMID 18585445]; avobenzone [PMID 31016361]; benzene-1,2,4-triol [PMID 17572062]; benzo[a]pyrene [PMID 22316170, 27901495]; benzoates [PMID 29472718]; bezafibrate [PMID 24534255]; bis(2-ethylhexyl) phthalate [PMID 38092172]; bisphenol A [PMID 25047013, 25181051, 29275510, 30903817, 32145629, 32623698 and 4 more]; boron nitride [PMID 30644070]; butanal [PMID 26079696]; cadmium dichloride [PMID 25596134]; caffeine [PMID 35688186]; celecoxib [PMID 19415698]; chloropicrin [PMID 26352163]; ciglitazone [PMID 16197558]; ciprofibrate [PMID 12771043, 23737761]; cisplatin [PMID 23300844, 24280081, 27392435]; clofibric acid [PMID 21214675]; crocidolite asbestos [PMID 18687144]; cyclosporin A [PMID 25047351, 25224403]; deguelin [PMID 33512557].
PLIN2 is affected by deoxynivalenol [PMID 31863870]; desferrioxamine B [PMID 34648812]; dexamethasone [PMID 25047013, 28628672]; dibutyl phthalate [PMID 30218697]; diethyl maleate [PMID 33545341]; dioxygen [PMID 24403227, 34648812]; diuron [PMID 35967413]; doxorubicin [PMID 29803840]; ethyl methanesulfonate [PMID 23649840]; farnesol [PMID 30611723]; fenofibrate [PMID 24534255, 25572481, 25596134, 27665778]; fenpyroximate [PMID 33512557]; formaldehyde [PMID 23649840]; gamma-linolenic acid [PMID 20664735]; hexadecanoic acid [PMID 19710929, 30547786]; ibuprofen [PMID 25596134]; indometacin [PMID 19415698, 28628672]; isotretinoin [PMID 20436886]; ivermectin [PMID 32959892]; leflunomide [PMID 28988120]; malathion [PMID 37047231]; methotrexate [PMID 17379860]; methyl methanesulfonate [PMID 23649840, 26011545]; methylarsonous acid [PMID 23487506]; naphthoquinone [PMID 23811387].
PLIN2 is affected by nickel dichloride [PMID 21455298]; nickel sulfate [PMID 16314067, 18651567]; nimesulide [PMID 19415698]; ochratoxin A [PMID 19287073]; octadecanoic acid [PMID 26739624]; oleic acid [PMID 16489205, 24534255, 26739624, 30547786, 30611723, 31570772 and 1 more]; ozone [PMID 35430440]; paclitaxel [PMID 34648812]; paracetamol [PMID 22230336, 29067470, 32479839]; perflubutane [PMID 23567314]; perfluorobutanesulfonic acid [PMID 33772556]; perfluorobutyric acid [PMID 23567314]; perfluorodecanoic acid [PMID 23567314]; perfluorododecanoic acid [PMID 23567314]; perfluoroheptanoic acid [PMID 23567314]; perfluorohexanesulfonic acid [PMID 23567314]; perfluorohexanoic acid [PMID 23567314]; perfluorononanoic acid [PMID 23567314, 32588087]; perfluorooctane-1-sulfonic acid [PMID 23567314, 27153767, 32588087, 33772556, 36864359]; perfluorooctanoic acid [PMID 17681415, 18804290, 19162173, 22609092, 23567314, 25868421 and 8 more]; perfluoroundecanoic acid [PMID 23567314]; phenobarbital [PMID 19159669]; phorbol 13-acetate 12-myristate [PMID 30218697]; pioglitazone [PMID 15381068, 30031879]; pirinixic acid [PMID 16221962, 16282640, 16489205, 17426115, 17932310, 18301758 and 11 more].
PLIN2 is affected by poly(ethylene glycol) [PMID 24888373]; potassium chromate [PMID 22079256]; potassium dichromate [PMID 23718831]; quinolin-8-ol [PMID 21632981]; silicon dioxide [PMID 23806026, 25351596, 25895662]; sunitinib [PMID 31533062]; tetrathiomolybdate(2-) [PMID 37290678]; troglitazone [PMID 24534255, 25572481, 25596134]; tunicamycin [PMID 22414386]; valproic acid [PMID 19101580, 23179753, 25596134, 25979313, 29154799, 29501571].